MNXR169932: reaction in the MetaNetX namespace

Reaction: UDP (MNXM1102128) + an N-acetyl-beta-D-glucosaminyl-(1->4)-N-acetyl-beta-D-glucosaminyl derivative (MNXM742056) = UDP-N-acetyl-alpha-D-glucosamine (MNXM1104529) + an N-acetyl-beta-D-glucosaminyl derivative (MNXM731263)
Not balanced or not checked.
Compounds:
- UDP (MNXM1102128; chebi:58223), C9H11N2O12P2, charge -3, SMILES O=C1C=CN([C@@H]2O[C@H](COP(=O)([O-])OP(=O)([O-])[O-])[C@@H](O)[C@H]2O)C(=O)N1
- an N-acetyl-beta-D-glucosaminyl-(1->4)-N-acetyl-beta-D-glucosaminyl derivative (MNXM742056; chebi:136857), C16H27N2O11*, charge 0, SMILES [*]O[C@@H]1O[C@H](CO)[C@@H](O[C@@H]2O[C@H](CO)[C@@H](O)[C@H](O)[C@H]2NC(C)=O)[C@H](O)[C@H]1NC(C)=O
- UDP-N-acetyl-alpha-D-glucosamine (MNXM1104529; chebi:57705), C17H25N3O17P2, charge -2, SMILES CC(=O)N[C@H]1[C@@H](OP(=O)([O-])OP(=O)([O-])OC[C@H]2O[C@@H](N3C=CC(=O)NC3=O)[C@H](O)[C@@H]2O)O[C@H](CO)[C@@H](O)[C@@H]1O
- an N-acetyl-beta-D-glucosaminyl derivative (MNXM731263; chebi:61631), C8H14NO6*, charge 0, SMILES [*]O[C@@H]1O[C@H](CO)[C@@H](O)[C@H](O)[C@H]1NC(C)=O

The same reaction in each source database:
- Rhea 52816: an N-acetyl-beta-D-glucosaminyl derivative + UDP-N-acetyl-alpha-D-glucosamine = an N-acetyl-beta-D-glucosaminyl-(1->4)-N-acetyl-beta-D-glucosaminyl derivative + UDP + H(+)
